miRNA-23a can enhance the metastasis and invasion of OS cells by upregulating the signal expression of PTEN signaling pathway
Advances in the role of miRNAs in the occurrence and development of osteosarcoma. Guanyu Zhang, et al. Open Med (Wars). 2020;15(1):1003-1011. PMC7718646, F1

Text mining of the figure suggests these Homo sapiens genes: EGF, EGFR, PTEN, PRMT9, MTOR, BAD, ZNRF3
